SynGO synapse annotation of Il1rap
GO-CAM causal activity model. Organism: Mus musculus.
Rationale: Fig.5 A cell surface interaction screen identifies PTPδ as binder of the IL-1RAcP ECD Fig.6 The ECD of IL-1RAcP and IL-1RAcPb bind the PTPδ ECD Authors note: - Adhesion is measured in a cell aggregation assay on a sensor chip. - The referenced figures show adhesive properties in non-neuronal cells. The functional relevance for synapse formation between these pre- and postsynaptic proteins is represented in other tickets based on this paper.. Experimental description: - Overexpressed 1RAcP is of mouse species: "The entire coding sequences of mouse IL-1RAcP, IL-1RAcPb, ..."
Gene products: Il1rap

Annotated activities:
1. activity of Il1rap [PMID 22357843]
   part of: synaptic membrane adhesion (occurs in glutamatergic synapse (part of cerebral cortex)) [PMID 22357843]